Ligand: MVP1
Organism: Arabidopsis thaliana
Protein name: Inactive GDSL esterase/lipase-like protein 25

Receptors in cell-cell communication lists:
PDCB1 (PLASMODESMATA CALLOSE-BINDING PROTEIN 1): listed by PlantPhoneDB; from plant.MAP